MNXR109406: carbamoyl-phosphate:deacetylcephalosporin C carbamoyltransferase

Reaction: deacetylcephalosporin C (MNXM1081) + carbamoyl phosphate (MNXM138) + H(+) (MNXM1) = O-Carbamoyl-deacetylcephalosporin C (MNXM5246) + phosphate (MNXM9)
Mass and charge balanced.
Compounds:
- deacetylcephalosporin C (MNXM1081; chebi:58366), C14H18N3O7S, charge -1, SMILES [NH3+][C@H](CCCC(=O)N[C@@H]1C(=O)N2C(C(=O)[O-])=C(CO)CS[C@H]12)C(=O)[O-]
- carbamoyl phosphate (MNXM138; chebi:58228), CH2NO5P, charge -2, SMILES [H]N([H])C(=O)OP(=O)([O-])[O-]
- H(+) (MNXM1; mnx:PROTON), H, charge 1, SMILES [H+]
- O-Carbamoyl-deacetylcephalosporin C (MNXM5246; chebi:7678), C15H20N4O8S, charge 0, SMILES NC(=O)OCC1=C(C(=O)O)N2C(=O)[C@@H](NC(=O)CCC[C@@H](N)C(=O)O)[C@H]2SC1
- phosphate (MNXM9; chebi:43474), HO4P, charge -2, SMILES [H]OP(=O)([O-])[O-]
EC numbers: 2.1.3.7 (3-hydroxymethylcephem carbamoyltransferase)

The same reaction in each source database:
- KEGG R05230 (carbamoyl-phosphate:deacetylcephalosporin C carbamoyltransferase): Deacetylcephalosporin C + Carbamoyl phosphate <=> O-Carbamoyl-deacetylcephalosporin C + Orthophosphate
- MetaCyc RXN-8810: deacetylcephalosporin C + carbamoyl phosphate => O-carbamoyl-deacetylcephalosporin C + phosphate
- ModelSEED rxn03545 (R05230): Carbamoylphosphate + Deacetylcephalosporin C = Phosphate + O-Carbamoyl-deacetylcephalosporin C
